# PMM2 deficiency in N-glycan precursor biosynthesis
KEGG network element N00671, Homo sapiens
Type: Variant

Definition:
Glc-6P -- GPI >> MPI >> PMM2*

Steps:
1. Glc-6P (alpha-D-Glucose 6-phosphate) is processed by GPI, then MPI.
2. The mutant PMM2* fails to act on the product of MPI.

Variants:
  5373v1  PMM2 deficiency

Metabolites:
  alpha-D-Glucose 6-phosphate (C00668)

Genes:
  GPI; glucose-6-phosphate isomerase (GeneID 2821)
  MPI; mannose phosphate isomerase (GeneID 4351)
  PMM2; phosphomannomutase 2 (GeneID 5373)

Network maps:
  N-Glycan biosynthesis (nt06015)

Pathways:
  Amino sugar and nucleotide sugar metabolism (hsa00520)

Diseases:
  Congenital disorders of glycosylation type I (H00118)

References:
  Vals MA et al. Three families with mild PMM2-CDG and normal cognitive development. Am J Med Genet A 173:1620-1624 (2017) doi:10.1002/ajmg.a.38235
